Organism: Homo sapiens
Source: HPA subcellular, main location

Members (10):
1. CLTC, HGS, RPS6KC1, SNX1, SNX6, TFRC, TMEM106B, TMEM192, VPS26A, VPS35

Category: Endosomes;Lysosomes